# CceR (GapR) regulon

Organism: Roseobacter sp. MED193
Source: RegPrecise 3
Regulator type: Transcription factor
Size: 13 genes in 11 operons
Method: comparative genomics reconstruction; positions are relative to the first gene's start codon

Regulated operons:
Operon tal
  Site: AAAGGCTAGCGCAATCAAGG at -48 (score 4)
  tal (MED193_09260): Transaldolase (EC 2.2.1.2)
Operon pycA
  Site: GAATGAGAGCGCAATCATGC at -104 (score 4.2)
  pycA (MED193_07548): Pyruvate carboxyl transferase (EC 6.4.1.1)
Operon pgi-zwf-edd
  Site: TACCGTTATCGCTAACAGTA at -77 (score 5)
  pgi (MED193_17414): Glucose-6-phosphate isomerase (EC 5.3.1.9)
  zwf (MED193_17419): Glucose-6-phosphate 1-dehydrogenase (EC 1.1.1.49)
  edd (MED193_17424): Phosphogluconate dehydratase (EC 4.2.1.12)
Operon gapB
  Sites: CTCCGTTATCGATACCGATA at -110 (score 4); TAATGTTAGCGATAACGAAT at -88 (score 4.9)
  gapB (MED193_10071): Glyceraldehyde-3-phosphate dehydrogenase (EC 1.2.1.13)
Operon gapA
  Sites: AAGCGTTAGCGCCACCGTGT at -132 (score 4.5); TCCCGTTAACGCCACCGGTA at -99 (score 3.9); AACCGTTAACGCCACCGGTC at -77 (score 4.1); CTAGTTTTGCGCTAACATAC at -58 (score 4.6)
  gapA (MED193_03557): Gllyceraldehyde-3-phosphate dehydrogenase (EC 1.2.1.13)
Operon pckA
  Sites: CAATGGTTGCGCTAAACTCC at -183 (score 4.3); CCTTGGTGGCGCTAACTGCG at -162 (score 4.8); AACCGGTGGCGATACCGGCA at -95 (score 3.7)
  pckA (MED193_16479): Phosphoenolpyruvate carboxykinase (EC 4.1.1.49)
Operon pykA
  Site: TGCTGTTTGCGGTAACATTT at -78 (score 5.2)
  pykA (MED193_12017): Pyruvate kinase (EC 2.7.1.40)
Operon fba
  Site: GCCCGTTAGCGCAAGCGCTT at -100 (score 4.7)
  fba (MED193_20764): Fructose-bisphosphate aldolase class I (EC 4.1.2.13)
Operon eno
  Sites: TACCGGTGGCGCAAACAGGT at -136 (score 4.5); GAATGGTAACGTTAACTGTG at -116 (score 4); TGCCGTTAGCGGTAACGAAG at -87 (score 5.1)
  eno (MED193_22551): Enolase (EC 4.2.1.11)
Operon cceR2
  Site: ATTCGTTATCGCTAACATTA at -119 (score 4.9)
  cceR2 (MED193_10066): Transcriptional regulator, LacI family
Operon yedI
  Sites: GTATGTTAGCGCAAAACTAG at -156 (score 4.6); GACCGGTGGCGTTAACGGTT at -137 (score 4.1); ACACGGTGGCGCTAACGCTT at -82 (score 4.5)
  yedI (MED193_03562): conserved inner membrane protein

Biological process: Central carbohydrate metabolism
Effector: 6-phosphogluconate
Regulator family: LacI
Regulator locus tag: MED193_14932, MED193_10066
Regulog: CceR (GapR) - Rhodobacterales
